cdaA to glmS operon
Bacillus subtilis 168, SubtiWiki

Genes in order:
1. cdaA (BSU_01750): diadenylate cyclase
2. cdaR (BSU_01760): effector protein controlling CdaA diadenylate cyclase activity
3. glmM (BSU_01770): phosphoglucosamine mutase, required for cell wall synthesis
4. glmS (BSU_01780): glutamine-fructose-6-phosphate transaminase

Sigma factor: sigA
